A biochemical reaction

## Equation
Acetone + NADPH + H+ + Oxygen <=> Methyl acetate + NADP+ + H2O

## Compounds
* H2O (C00001, H2O)
* NADPH (C00005, C21H30N7O17P3)
* NADP+ (C00006, C21H29N7O17P3)
* Oxygen (C00007, O2)
* H+ (C00080, H)
* Acetone (C00207, C3H6O)
* Methyl acetate (C17530, C3H6O2)

## Substrate-product pairs
* NADPH / NADP+ (RC00001)
* Acetone / Methyl acetate (RC03250)

## Pathways
* Butanoate metabolism (map00650)
* Metabolic pathways (map01100)

The reaction described above: acetone,NADPH:oxygen oxidoreductase (methyl acetate-forming)
KEGG reaction R10704

## Enzymes
* acetone monooxygenase (methyl acetate-forming) (EC 1.14.13.226)

## Orthologs
* acetone monooxygenase (methyl acetate-forming) (acmA, K18371)

## Cross-references
* RHEA: 49991
